Pathway figure: Hyperinsulinemia on the tumor cell microenvironment and intracellular signaling that contribute to tumor growth and progression
Paper: Type 2 Diabetes Mellitus and Cancer: The Role of Pharmacotherapy. Gadi Shlomai, et al. J Clin Oncol. 2016 Dec 10;34(35):4261-4269. PMC5455318, Fig 2
Text mining of the figure suggests these Homo sapiens genes: IGF2, IGF1, IGF1R, IRS1, IRS2

Caption: Effects of hyperinsulinemia on the tumor cell microenvironment and intracellular signaling that contribute to tumor growth and progression. The schematic depicts the potential direct and indirect effects of insulin on tumor growth. Insulin and insulin-like growth factors 1 and 2 (IGF-1 and IGF-2) bind to the two insulin receptor (IR) isoforms (IR-A, IR-B), IGF-1 receptor (IGF-1R), and IR/IGF-1R hybrid receptors (IR-A/IGF-1R, IR-B/IGF-1R) with different affinities. Solid arrows indicate strong affinity for the receptor, and dashed arrows represent weak affinity for the receptor. IGF-binding proteins (IGFBP) 1 and 2 are decreased by insulin and may result in increased bioavailable IGF-1 and IGF-2. Binding of insulin to IR primarily activates the phosphoinositide 3-kinase (PI3K)–Akt–mammalian target of rapamycin (mTOR) signaling pathway. Binding of IGF-1 and IGF-2 to IGF-1R stimulates the PI3K-Akt-mTOR and Ras-Raf-MAPK pathways. Increased local production of estrogen may occur as a result of increased expression of aromatase, activating estrogen receptor α in tumor cells. Inflammation in the tissue microenvironment may also be increased by hyperinsulinemia, which leads to local cytokine production and activation the Jak-Stat signaling pathway in the tumor. Erk, extracellular regulated kinase; IL, interleukin; IRS1/2, insulin receptor substrate; TNF, tumor necrosis factor.
